Curated chemical-gene interactions, Comparative Toxicogenomics Database
Organism: Rattus norvegicus

Interactions in context:
- the compound inhibits the reaction [Streptozocin results in decreased expression of INS1 protein] (PMID 26721197)
- [Plant Extracts co-treated with the compound] inhibits the reaction [Streptozocin results in decreased expression of INS1 protein] (PMID 26721197)

Effects on cell and tissue processes:
- the compound inhibits the reaction [Streptozocin results in increased triglyceride biosynthetic process], in Plasma (PMID 26721197)
- [Plant Extracts co-treated with the compound] inhibits the reaction [Streptozocin results in increased triglyceride biosynthetic process], in Plasma (PMID 26721197)

Compound: glimepiride (MeSH C057619)
